Ortholog: Crassvirales protease
KEGG ortholog K27772
